A pathway in Arabidopsis thaliana.

Steps of the pathway:
- methionine metabolism leads to Methionine (dashed line)
- Methionine is converted to Metabolite (catalysed by Catalyst)
- Metabolite is converted to Metabolite (catalysed by Catalyst)
- Metabolite is converted to 2-(Methylsulfinyl)ethyl-glucosinolate (catalysed by Catalyst)
- 2-Oxo-4-methylthiobutanoic acid <=> Methionine (catalysed by BCAT4)
- 2-Oxo-4-methylthiobutanoic acid is converted to 2-(2'-Methylthio)ethylmalic acid (catalysed by (MAM1, IMS2))
- 2-(2'-Methylthio)ethylmalic acid is converted to 3-(2'-Methylthio)ethylmalic acid (catalysed by (IIL1, IPMI2, IPMI1))
- 3-(2'-Methylthio)ethylmalic acid is converted to 2-Oxo-5-methylthiopentanoic acid (catalysed by IMD1)
- 2-Oxo-5-methylthiopentanoic acid <=> Homomethionine (catalysed by BCAT3)
- 2-Oxo-5-methylthiopentanoic acid is converted to 2-(3'-Methylthio)propylmalic acid (catalysed by (MAM1, IMS2))
- Homomethionine is converted to 4-Methylthiobutanaldoxime (catalysed by (CYP79F1, CYP79F2))
- 4-Methylthiobutanaldoxime is converted to S-(4-Methylthiobutylthiohydroximoyl)-L-cysteine (catalysed by CYP83A1)
- S-(4-Methylthiobutylthiohydroximoyl)-L-cysteine is converted to 4-Methylthiobutylthiohydroximate (catalysed by SUR1)
- 4-Methylthiobutylthiohydroximate is converted to 3-Methylthiopropyl-desulfoglucosinolate (catalysed by UGT74B1)
- 3-Methylthiopropyl-desulfoglucosinolate is converted to 3-Methylthiopropyl glucosinolate (catalysed by (SOT18, SOT17, SOT16))
- 3-Methylthiopropyl glucosinolate is converted to 3-(Methylsulfinyl)propyl-glucosinolate (catalysed by Catalyst)
- 3-(Methylsulfinyl)propyl-glucosinolate is converted to 3-Hydroxypropyl-glucosinolate (catalysed by Catalyst)
- 3-(Methylsulfinyl)propyl-glucosinolate is converted to 2-Propenyl glucosinolate (catalysed by Catalyst)
- 3-Hydroxypropyl-glucosinolate is converted to 3-Sinapoyloxypropyl-glucosinolate (catalysed by Catalyst)
- 3-Hydroxypropyl-glucosinolate is converted to 3-Benzoyloxypropyl-glucosinolate (catalysed by Catalyst)
- 2-(3'-Methylthio)propylmalic acid is converted to 3-(3'-Methylthio)propylmalic acid (catalysed by (IIL1, IPMI2, IPMI1))
- 3-(3'-Methylthio)propylmalic acid is converted to 2-Oxo-6-methylthiopentanoic acid (catalysed by IMD1)
- 2-Oxo-6-methylthiopentanoic acid <=> Dihomomethionine (catalysed by BCAT3)
- 2-Oxo-6-methylthiopentanoic acid is converted to 2-(4'-Methylthio)butylmalic acid (catalysed by IMS2)
- Dihomomethionine is converted to 5-Methylthiopentanaldoxime (catalysed by CYP79F1)
- 5-Methylthiopentanaldoxime is converted to Metabolite (catalysed by Catalyst)
- Metabolite is converted to 4-Methylthiobutyl-desulfoglucosinolate (catalysed by Catalyst)
- 4-Methylthiobutyl-desulfoglucosinolate is converted to 4-Methylthiobutyl glucosinolate (catalysed by (SOT18, SOT17, SOT16))
- 4-Methylthiobutyl glucosinolate is converted to 4-(Methylsulfinyl)butyl glucosinolate (catalysed by Catalyst)
- 4-(Methylsulfinyl)butyl glucosinolate is converted to 4-Hydroxybutyl-glucosinolate (catalysed by Catalyst)
- 4-(Methylsulfinyl)butyl glucosinolate is converted to 3-Butenyl glucosinolate (catalysed by Catalyst)
- 4-Hydroxybutyl-glucosinolate is converted to 4-Sinapoyloxybutyl-glucosinolate (catalysed by Catalyst)
- 4-Hydroxybutyl-glucosinolate is converted to 4-Benzoyloxybutyl glucosinolate (catalysed by Catalyst)
- 3-Butenyl glucosinolate is converted to 2-Hydroxy 3-butenyl glucosinolate (catalysed by Catalyst)
- 2-Hydroxy 3-butenyl glucosinolate is converted to 2-Sinapoyloxy-3-butenyl glucosinolate (catalysed by Catalyst)
- 2-Hydroxy 3-butenyl glucosinolate is converted to 2-Benzoyloxy-3-butenyl glucosinolate (catalysed by Catalyst)
- 2-(4'-Methylthio)butylmalic acid is converted to 3-(4'-Methylthio)butylmalic acid (catalysed by (IIL1, IPMI2, IPMI1))
- 3-(4'-Methylthio)butylmalic acid is converted to 2-Oxo-7-methylthioheptanoic acid (catalysed by IMD1)
- 2-Oxo-7-methylthioheptanoic acid <=> Trihomomethionine (catalysed by Catalyst)
- 2-Oxo-7-methylthioheptanoic acid is converted to 2-(5'-Methylthio)pentylmalic acid (catalysed by IMS2)
- Trihomomethionine is converted to 6-Methylthiohexanaldoxime (catalysed by CYP79F1)
- 6-Methylthiohexanaldoxime is converted to Metabolite (catalysed by Catalyst)
- Metabolite is converted to 5-Methylthiopentyl glucosinolate (catalysed by Catalyst)
- 5-Methylthiopentyl glucosinolate is converted to 5-(Methylsulfinyl)pentyl glucosinolate (catalysed by Catalyst)
- 5-(Methylsulfinyl)pentyl glucosinolate is converted to 4-Pentenyl glucosinolate (catalysed by Catalyst)
- 2-(5'-Methylthio)pentylmalic acid is converted to 3-(5'-Methylthio)pentylmalic acid (catalysed by (IIL1, IPMI2, IPMI1))
- 3-(5'-Methylthio)pentylmalic acid is converted to 2-Oxo-8-methylthiooctanoic acid (catalysed by IMD1)
- 2-Oxo-8-methylthiooctanoic acid <=> Tetrahomomethionine (catalysed by Catalyst)
- 2-Oxo-8-methylthiooctanoic acid is converted to 2-(6'-Methylthio)hexylmalic acid (catalysed by IMS2)
- Tetrahomomethionine is converted to 7-Methylthioheptanaldoxime (catalysed by CYP79F1)
- 7-Methylthioheptanaldoxime is converted to Metabolite (catalysed by Catalyst)
- Metabolite is converted to 6-methylthiohexyl desulfoglucosinolate (catalysed by Catalyst)
- 6-methylthiohexyl desulfoglucosinolate is converted to 6-Methylthiohexyl glucosinolate (catalysed by Catalyst)
- 6-Methylthiohexyl glucosinolate is converted to 6-(Methylsulfinyl)hexyl glucosinolate (catalysed by Catalyst)
- 2-(6'-Methylthio)hexylmalic acid is converted to 3-(6'-Methylthio)hexylmalic acid (catalysed by (IIL1, IPMI2, IPMI1))
- 3-(6'-Methylthio)hexylmalic acid is converted to 2-Oxo-9-methylthiononanoic acid (catalysed by IMD1)
- 2-Oxo-9-methylthiononanoic acid <=> Pentahomomethionine (catalysed by Catalyst)
- 2-Oxo-9-methylthiononanoic acid is converted to 2-(7'-Methylthio)heptylmalic acid (catalysed by IMS2)
- Pentahomomethionine is converted to 8-Methylthiooctanaldoxime (catalysed by (CYP79F1, CYP79F2))
- 8-Methylthiooctanaldoxime is converted to Metabolite (catalysed by Catalyst)
- Metabolite is converted to 7-Methylthioheptyl-desulfoglucosinolate (catalysed by Catalyst)
- 7-Methylthioheptyl-desulfoglucosinolate is converted to 7-Methylthioheptyl glucosinolate (catalysed by (SOT18, SOT17))
- 7-Methylthioheptyl glucosinolate is converted to 7-(Methylsulfinyl)heptyl glucosinolate (catalysed by Catalyst)
- 2-(7'-Methylthio)heptylmalic acid is converted to 3-(7'-Methylthio)heptylmalic acid (catalysed by (IIL1, IPMI2, IPMI1))
- 3-(7'-Methylthio)heptylmalic acid is converted to 2-Oxo-10-methylthiodecanoic acid (catalysed by IMD1)
- 2-Oxo-10-methylthiodecanoic acid <=> Hexahomomethionine (catalysed by Catalyst)
- 2-Oxo-10-methylthiodecanoic acid is converted to Metabolite (catalysed by Catalyst)
- Hexahomomethionine is converted to 9-Methylthiononanaldoxime (catalysed by (CYP79F1, CYP79F2))
- 9-Methylthiononanaldoxime is converted to Metabolite (catalysed by Catalyst)
- Metabolite is converted to 8-Methylthiooctyl-desulfoglucosinolate (catalysed by Catalyst)
- 8-Methylthiooctyl-desulfoglucosinolate is converted to 8-Methylthiooctyl glucosinolate (catalysed by (SOT18, SOT17))
- 8-Methylthiooctyl glucosinolate is converted to 8-(Methylsulfinyl)octyl glucosinolate (catalysed by Catalyst)
- Metabolite is converted to Heptahomomethionine (catalysed by Catalyst)
- Metabolite leads to Metabolite
- Heptahomomethionine is converted to Metabolite (catalysed by Catalyst)
- Metabolite is converted to 9-methylthiononyl glucosinolate (catalysed by Catalyst)
- 9-methylthiononyl glucosinolate is converted to 9-(Methylsulfinyl)nonyl glucosinolate (catalysed by Catalyst)
- Metabolite leads to Octahomomethionine (catalysed by Catalyst)
- Octahomomethionine leads to Metabolite (catalysed by Catalyst)
- Metabolite leads to Metabolite (catalysed by Catalyst)
- Metabolite leads to 10-(methylsulfinyl)decyl glucosinolate (catalysed by Catalyst)

Gene products (16): CYP79F1, MAM1, BCAT4, BCAT3, CYP83A1, SUR1, UGT74B1, IIL1, IMD1, IMS2, CYP79F2, IPMI2, IPMI1, SOT18, SOT17, SOT16

Small molecules: Octahomomethionine (Wikidata Q139766619), 3-(Methylsulfinyl)propyl-glucosinolate (CHEBI:5406), 3-Hydroxypropyl-glucosinolate (KNApSAcK C00007340), Methionine (KNApSAcK C00001379), 3-Sinapoyloxypropyl-glucosinolate (PubChem-compound 90657803), 2-Benzoyloxy-3-butenyl glucosinolate (PubChem-compound 90657992), S-(4-Methylthiobutylthiohydroximoyl)-L-cysteine (KEGG Compound C17242), Metabolite, 2-Oxo-4-methylthiobutanoic acid (HMDB0001553), Homomethionine (KEGG Compound C17213), 2-(2'-Methylthio)ethylmalic acid (KEGG Compound C17210), 2-Propenyl glucosinolate (CHEBI:79317), 3-Methylthiopropyl-desulfoglucosinolate (KEGG Compound C17244), 3-Benzoyloxypropyl-glucosinolate (KNApSAcK C00007358), 2-Oxo-5-methylthiopentanoic acid (CHEBI:50260), 3-(2'-Methylthio)ethylmalic acid (KEGG Compound C17212), 4-Methylthiobutanaldoxime (KEGG Compound C17241), 3-Methylthiopropyl glucosinolate (CHEBI:79326), 4-Methylthiobutylthiohydroximate (CHEBI:80984), 2-(3'-Methylthio)propylmalic acid (KEGG Compound C17214), 2-Oxo-6-methylthiopentanoic acid (KEGG Compound C17216), 3-(3'-Methylthio)propylmalic acid (KEGG Compound C17215), Dihomomethionine (KEGG Compound C17217), 5-Methylthiopentanaldoxime (KEGG Compound C17241), 4-Methylthiobutyl-desulfoglucosinolate (KEGG Compound C17248), 4-Methylthiobutyl glucosinolate (KEGG Compound C08409), 3-Butenyl glucosinolate (KNApSAcK C00007586), 4-Hydroxybutyl-glucosinolate (KNApSAcK C00007342), 4-(Methylsulfinyl)butyl glucosinolate (KNApSAcK C00007545), 4-Benzoyloxybutyl glucosinolate (KNApSAcK C00007359), 2-Hydroxy 3-butenyl glucosinolate (KNApSAcK C00001486), 4-Sinapoyloxybutyl-glucosinolate (PubChem-compound 46173533), 2-Sinapoyloxy-3-butenyl glucosinolate (PubChem-compound 90658722), 2-(4'-Methylthio)butylmalic acid (KEGG Compound C17218), 2-Oxo-7-methylthioheptanoic acid (KEGG Compound C17220), 3-(4'-Methylthio)butylmalic acid (KEGG Compound C17219), Trihomomethionine (KEGG Compound C17221), 6-Methylthiohexanaldoxime (KEGG Compound C17246), 5-Methylthiopentyl glucosinolate (KEGG Compound C08401), 2-(5'-Methylthio)pentylmalic acid (KEGG Compound C17222), 2-Oxo-8-methylthiooctanoic acid (KEGG Compound C17224), 3-(5'-Methylthio)pentylmalic acid (KEGG Compound C17223), Tetrahomomethionine (KEGG Compound C17225), 7-Methylthioheptanaldoxime (KEGG Compound C17249), 6-Methylthiohexyl glucosinolate (KEGG Compound C17250), 6-methylthiohexyl desulfoglucosinolate (PubChem-compound 134160266), 2-(7'-Methylthio)heptylmalic acid (KEGG Compound C17230), 2-Oxo-10-methylthiodecanoic acid (KEGG Compound C17232), 3-(7'-Methylthio)heptylmalic acid (KEGG Compound C17231), 2-(6'-Methylthio)hexylmalic acid (KEGG Compound C17226), 2-Oxo-9-methylthiononanoic acid (KEGG Compound C17228), 3-(6'-Methylthio)hexylmalic acid (KEGG Compound C17227), Pentahomomethionine (KEGG Compound C17229), 8-Methylthiooctanaldoxime (KEGG Compound C17251), 7-Methylthioheptyl glucosinolate (KEGG Compound C17252),
7-Methylthioheptyl-desulfoglucosinolate (KEGG Compound C21650), Hexahomomethionine (KEGG Compound C17233), 9-Methylthiononanaldoxime (KEGG Compound C17253), 8-Methylthiooctyl glucosinolate (KEGG Compound C17254), 8-Methylthiooctyl-desulfoglucosinolate (KEGG Compound C21746), 5-(Methylsulfinyl)pentyl glucosinolate (KNApSAcK C00007345), 6-(Methylsulfinyl)hexyl glucosinolate (KNApSAcK C00007348), 7-(Methylsulfinyl)heptyl glucosinolate (KNApSAcK C00007352), 8-(Methylsulfinyl)octyl glucosinolate (KNApSAcK C00007355), 4-Pentenyl glucosinolate (CHEBI:79318), Heptahomomethionine (Wikidata Q139766409), 9-(Methylsulfinyl)nonyl glucosinolate (KNApSAcK C00007832), 9-methylthiononyl glucosinolate (PubChem-compound 163030868), 2-(Methylsulfinyl)ethyl-glucosinolate, 10-(methylsulfinyl)decyl glucosinolate (PubChem-compound 162878868)

This is the pathway: Glucosinolate biosynthesis from methionine
Arabidopsis thaliana pathway, WikiPathways WP4597
Classified as: classic metabolic pathway

This pathway describes the glucosinolate derived from methionine in Arabidopsis thaliana. This is based on the KEGG pathway and PlantCyc. Some pathway entities are unknown and being investigated, these are denoted as "Catalyst" and "Metabolite" for now.

Notes on components:
- Octahomomethionine: Additional chain-elongated precursors We propose heptahomomethionine and octahomomethionine as potential candidate precursor amino acids for aliphatic GSL biosynthesis. Based on analysis in MZmine v4.5.1 and SIRIUS v6.1.1, analysis performed on data from Felicia C. Wolters (manuscript in preparation) by Manze Yu.
- 6-methylthiohexyl desulfoglucosinolate: By analogy with the conversion steps observed in pentahomomethionine- and hexahomomethionine-derived pathways, we propose that the potential immediate precursor of 6-methylthiohexyl glucosinolate/ glucolesquerellin (88) is 6-methylthiohexyl desulfoglucosinolate/ desulfo-glucolesquerellin (d88). Based on analysis in MZmine v4.5.1 and SIRIUS v6.1.1, analysis performed on data from Felicia C. Wolters (manuscript in preparation) by Manze Yu.
- Heptahomomethionine: Additional chain-elongated precursors We propose heptahomomethionine and octahomomethionine as potential candidate precursor amino acids for aliphatic GSL biosynthesis. Based on analysis in MZmine v4.5.1 and SIRIUS v6.1.1, analysis performed on data from Felicia C. Wolters (manuscript in preparation) by Manze Yu.
- 9-methylthiononyl glucosinolate: Proposed precursor for 9-(methylsulfinyl)nonyl glucosinolate / glucoarabin (68) Assuming the existence of a heptahomomethionine-derived pathway, we propose that 9-methylthiononyl glucosinolate (89) represents a potential precursor of 9-(methylsulfinyl)nonyl glucosinolate/glucoarabin (68) . Based on analysis in MZmine v4.5.1 and SIRIUS v6.1.1, analysis performed on data from Felicia C. Wolters (manuscript in preparation) by Manze Yu.
- 10-(methylsulfinyl)decyl glucosinolate: Proposed end product of the octahomomethionine-derived pathway Assuming the existence of an octahomomethionine-derived pathway, we propose 10-(methylsulfinyl)decyl glucosinolate/ glucocamelinin (65) as a potential end product . Based on analysis in MZmine v4.5.1 and SIRIUS v6.1.1, analysis performed on data from Felicia C. Wolters (manuscript in preparation) by Manze Yu.
Literature for components:
- Octahomomethionine: PMID 31771793, 33743499
- MAM1: PMID 14740211
- UGT74B1: PMID 15584955
- Heptahomomethionine: PMID 33743499, 31771793
- 9-methylthiononyl glucosinolate: PMID 33743499, 31771793
- IMS2: PMID 17369439
- 10-(methylsulfinyl)decyl glucosinolate: PMID 33743499, 31771793
References:
- Textor S et al. (2007) MAM3 catalyzes the formation of all aliphatic glucosinolate chain lengths in Arabidopsis. Plant Physiol. PMID 17369439
- Wittstock U et al. (2010) Glucosinolate breakdown in Arabidopsis: mechanism, regulation and biological significance. Arabidopsis Book. PMID 22303260
- Klein M et al. (2006) The three desulfoglucosinolate sulfotransferase proteins in Arabidopsis have different substrate specificities and are differentially expressed. FEBS J. PMID 16367753
- Textor S et al. (2004) Biosynthesis of methionine-derived glucosinolates in Arabidopsis thaliana: recombinant expression and characterization of methylthioalkylmalate synthase, the condensing enzyme of the chain-elongation cycle. Planta. PMID 14740211
- Blažević I et al. (2020) Glucosinolate structural diversity, identification, chemical synthesis and metabolism in plants. Phytochemistry. PMID 31771793
- Knill T et al. (2009) Arabidopsis thaliana encodes a bacterial-type heterodimeric isopropylmalate isomerase involved in both Leu biosynthesis and the Met chain elongation pathway of glucosinolate formation. Plant Mol Biol. PMID 19597944
- Klein M et al. (2009) Kinetics and substrate specificities of desulfo-glucosinolate sulfotransferases in Arabidopsis thaliana. Physiol Plant. PMID 19077143
- Grubb CD et al. (2004) Arabidopsis glucosyltransferase UGT74B1 functions in glucosinolate biosynthesis and auxin homeostasis. Plant J. PMID 15584955
- Piotrowski M et al. (2004) Desulfoglucosinolate sulfotransferases from Arabidopsis thaliana catalyze the final step in the biosynthesis of the glucosinolate core structure. J Biol Chem. PMID 15358770
- Agerbirk N et al. (2021) Comparison of glucosinolate diversity in the crucifer tribe Cardamineae and the remaining order Brassicales highlights repetitive evolutionary loss and gain of biosynthetic steps. Phytochemistry. PMID 33743499